POLR2G (polymerase (RNA) II (DNA directed) polypeptide G)
Signalling relations curated in SPIKE. Organism: Homo sapiens.

- Member of: RNA Polymerase II holoenzyme complex (unphosphoryl (complex); RNA Polymerase II holoenzyme complex (hypophosphor (complex); RNA polymerase II (complex)
- Interacts with: MED10 (Y2H) [PMID 17145710]; WHR1 (Y2H) [PMID 14667819, 17145710]; MED19 (Y2H) [PMID 17145710]; MED29 (Y2H) [PMID 17145710]; MED9 (Y2H) [PMID 17145710]; MED26 (Y2H) [PMID 17145710]